NAD+ (part 1 of 4)
KEGG compound C00003
Also called: NAD; Nicotinamide adenine dinucleotide; DPN; Diphosphopyridine nucleotide; Nadide; beta-NAD+

Properties
Formula: C21H28N7O14P2
Exact mass: 664.1169
Mol weight: 664.43

Reactions
2 Hydroxylamine + 2 NAD+ <=> Hyponitrite + 2 NADH + 2 H+ (R00023, EC 1.7.1.5)
Hydrogen peroxide + NADH + H+ <=> NAD+ + 2 H2O (R00090, EC 1.11.1.1)
NAD+ + 2 CoA <=> CoA-disulfide + NADH + H+ (R00091)
NAD+ + 2 Fe2+ <=> NADH + H+ + 2 Fe3+ (R00092, EC 1.16.1.7)
2 L-Glutamate + NAD+ <=> L-Glutamine + 2-Oxoglutarate + NADH + H+ (R00093, EC 1.4.1.14)
2 Glutathione + NAD+ <=> Glutathione disulfide + NADH + H+ (R00094, EC 1.8.1.7)
NAD+ + 2 Ascorbate <=> NADH + 2 Monodehydroascorbate + H+ (R00095, EC 1.6.5.4)
NADH + 2 Ferricytochrome b5 <=> NAD+ + 2 Ferrocytochrome b5 + H+ (R00100, EC 1.6.2.2)
NADH + 2 Ferrileghemoglobin <=> NAD+ + 2 Ferroleghemoglobin + H+ (R00101, EC 1.6.2.6)
NAD+ + H2O <=> Nicotinamide + ADP-ribose (R00102, EC 3.2.2.5, 3.2.2.6)
NAD+ + H2O <=> AMP + Nicotinamide D-ribonucleotide (R00103, EC 3.6.1.22, 3.6.1.9)
ATP + NAD+ <=> ADP + NADP+ (R00104, EC 2.7.1.23)
NADPH + NAD+ <=> NADP+ + NADH (R00112, EC 1.6.1.1, 1.6.1.3)
NADP+ + H2O <=> Orthophosphate + NAD+ (R00118, EC 3.1.3.108, 3.1.3.-)
ATP + Nicotinamide D-ribonucleotide <=> Diphosphate + NAD+ (R00137, EC 2.7.7.1, 2.7.7.18)
Ammonia + NAD+ + H2O <=> Hydroxylamine + NADH + H+ (R00143, EC 1.7.1.10, 1.7.99.1)
alpha-Amino acid + H2O + NAD+ <=> 2-Oxo acid + Ammonia + NADH + H+ (R00145, EC 1.4.1.1, 1.4.1.10)
ATP + Deamino-NAD+ + Ammonia <=> AMP + Diphosphate + NAD+ (R00189, EC 6.3.1.5, 6.3.5.1)
Methylglyoxal + NAD+ + H2O <=> Pyruvate + NADH + H+ (R00203, EC 1.2.1.22, 1.2.1.23)
Pyruvate + CoA + NAD+ <=> Acetyl-CoA + CO2 + NADH + H+ (R00209, EC 1.2.1.104)
(S)-Malate + NAD+ <=> Pyruvate + CO2 + NADH + H+ (R00214, EC 1.1.1.38, 1.1.1.39)
(R)-Malate + NAD+ <=> Pyruvate + CO2 + NADH + H+ (R00215, EC 1.1.1.83)
Acetaldehyde + CoA + NAD+ <=> Acetyl-CoA + NADH + H+ (R00228, EC 1.2.1.10)
L-Glutamate + NAD+ + H2O <=> 2-Oxoglutarate + Ammonia + NADH + H+ (R00243, EC 1.4.1.14, 1.4.1.2)
L-Glutamate 5-semialdehyde + NAD+ + H2O <=> L-Glutamate + NADH + H+ (R00245, EC 1.2.1.88)
ATP + Deamino-NAD+ + L-Glutamine + H2O <=> AMP + Diphosphate + NAD+ + L-Glutamate (R00257, EC 6.3.5.1)
UDP-glucose + H2O + 2 NAD+ <=> UDP-glucuronate + 2 NADH + 2 H+ (R00286, EC 1.1.1.22)
Trithionate + HO- + NAD+ + 2 H2O <=> 3 HSO3- + NADH + H+ (R00295, EC 1.8.1.22)
D-Glucose + NAD+ <=> D-Glucono-1,5-lactone + NADH + H+ (R00300, EC 1.1.1.118, 1.1.1.121)
(S)-Malate + NAD+ <=> Oxaloacetate + NADH + H+ (R00342, EC 1.1.1.299, 1.1.1.37)
Glycine + H2O + NAD+ <=> Glyoxylate + Ammonia + NADH + H+ (R00365, EC 1.4.1.1, 1.4.1.10)
N-(Carboxymethyl)-D-alanine + NAD+ + H2O <=> Glycine + Pyruvate + NADH + H+ (R00368, EC 1.5.1.22)
NAD+ + DNA(n) + 5'-Phospho-DNA(m) <=> AMP + Nicotinamide D-ribonucleotide + DNA(n+m) (R00382, EC 6.5.1.2, 6.5.1.6)
Acyl-CoA + NAD+ <=> trans-2,3-Dehydroacyl-CoA + NADH + H+ (R00384, EC 1.3.1.44)
L-Alanine + NAD+ + H2O <=> Pyruvate + Ammonia + NADH + H+ (R00396, EC 1.4.1.1)
Alanopine + NAD+ + H2O <=> L-Alanine + Pyruvate + NADH + H+ (R00398, EC 1.5.1.17)
Succinate + NAD+ <=> Fumarate + NADH + H+ (R00402, EC 1.3.1.6)
UDP-N-acetyl-alpha-D-glucosamine + 2 NAD+ + H2O <=> UDP-N-acetyl-2-amino-2-deoxy-D-glucuronate + 2 NADH + 2 H+ (R00421, EC 1.1.1.136)
L-Lysine + NAD+ <=> Delta1-Piperideine-2-carboxylate + Ammonia + NADH + H+ (R00445, EC 1.4.1.15)
L-Lysine + NAD+ + H2O <=> L-2-Aminoadipate 6-semialdehyde + NADH + Ammonia + H+ (R00446, EC 1.4.1.18)
UDP-alpha-D-galactose + 2 NAD+ + H2O <=> UDP-D-galacturonate + 2 NADH + 2 H+ (R00501, EC 1.1.1.-)
Formate + NAD+ <=> H+ + CO2 + NADH (R00519, EC 1.17.1.9)
Aldehyde + NAD+ + H2O <=> Carboxylate + NADH + H+ (R00538, EC 1.2.1.3, 1.2.1.5)
NAD+ + Protein-L-arginine <=> Nicotinamide + Protein-omega-N-(ADP-D-ribosyl)-L-arginine (R00555, EC 2.4.2.31)
Octopine + NAD+ + H2O <=> L-Arginine + Pyruvate + NADH + H+ (R00562, EC 1.5.1.11)
L-Serine + NAD+ + H2O <=> Hydroxypyruvate + Ammonia + NADH + H+ (R00581, EC 1.4.1.7)
Formaldehyde + NAD+ + H2O <=> Formate + NADH + H+ (R00604, EC 1.2.1.46)
Methanol + NAD+ <=> Formaldehyde + NADH + H+ (R00605, EC 1.1.1.244)
Primary alcohol + NAD+ <=> Aldehyde + NADH + H+ (R00623, EC 1.1.1.1, 1.1.1.71)
Secondary alcohol + NAD+ <=> Ketone + NADH + H+ (R00624, EC 1.1.1.1)
Aldehyde + NAD+ + H2O <=> Fatty acid + NADH + H+ (R00631, EC 1.2.1.3, 1.2.1.5)
L-Tryptophan + NAD+ + H2O <=> Indolepyruvate + Ammonia + NADH + H+ (R00675, EC 1.4.1.19)
L-Phenylalanine + H2O + NAD+ <=> Phenylpyruvate + Ammonia + NADH + H+ (R00688, EC 1.4.1.20)
Hydrogen + NAD+ <=> NADH + H+ (R00700, EC 1.12.1.2, 1.12.1.5)
(S)-Lactate + NAD+ <=> Pyruvate + NADH + H+ (R00703, EC 1.1.1.27)
(R)-Lactate + NAD+ <=> Pyruvate + NADH + H+ (R00704, EC 1.1.1.28)
3-Oxopropanoate + CoA + NAD+ <=> Acetyl-CoA + CO2 + NADH + H+ (R00705, EC 1.2.1.18, 1.2.1.27)
(S)-1-Pyrroline-5-carboxylate + NAD+ + 2 H2O <=> L-Glutamate + NADH + H+ (R00707, EC 1.2.1.88)
Isocitrate + NAD+ <=> 2-Oxoglutarate + CO2 + NADH + H+ (R00709, EC 1.1.1.286, 1.1.1.41)
Acetaldehyde + NAD+ + H2O <=> Acetate + NADH + H+ (R00710, EC 1.2.1.3, 1.2.1.5)
Succinate semialdehyde + NAD+ + H2O <=> Succinate + NADH + H+ (R00713, EC 1.2.1.16, 1.2.1.24)
N6-(L-1,3-Dicarboxypropyl)-L-lysine + NAD+ + H2O <=> L-Lysine + 2-Oxoglutarate + NADH + H+ (R00715, EC 1.5.1.7)
Glycolate + NAD+ <=> Glyoxylate + NADH + H+ (R00717, EC 1.1.1.26, 1.1.1.29)
L-Arogenate + NAD+ <=> L-Tyrosine + CO2 + NADH + H+ (R00732, EC 1.3.1.43, 1.3.1.79)
Ethanol + NAD+ <=> Acetaldehyde + NADH + H+ (R00754, EC 1.1.1.1, 1.1.1.71)
D-Mannitol 1-phosphate + NAD+ <=> D-Fructose 6-phosphate + NADH + H+ (R00758, EC 1.1.1.17)
Ammonia + 3 NAD+ + 2 H2O <=> Nitrite + 3 NADH + 3 H+ (R00787, EC 1.7.1.15, 1.7.1.4)
Nitrite + NAD+ + H2O <=> Nitrate + NADH + H+ (R00794, EC 1.7.1.1, 1.7.1.2)
cis-1,2-Dihydrobenzene-1,2-diol + NAD+ <=> Catechol + NADH + H+ (R00812, EC 1.3.1.19)
(1R,6S)-1,6-Dihydroxycyclohexa-2,4-diene-1-carboxylate + NAD+ <=> Catechol + NADH + CO2 + H+ (R00813, EC 1.3.1.25)
Salicylate + Oxygen + NADH + H+ <=> Catechol + CO2 + NAD+ + H2O (R00818, EC 1.14.13.1)
Anthranilate + Oxygen + NADH + H+ <=> Catechol + Ammonia + CO2 + NAD+ (R00823, EC 1.14.12.1)
sn-Glycerol 3-phosphate + NAD+ <=> Glycerone phosphate + NADH + H+ (R00842, EC 1.1.1.8, 1.1.1.94)
Protein-trisulfide + NAD+ + 3 H2O <=> Protein dithiol + Sulfite + NADH + H+ (R00861, EC 1.8.1.22)
Mannitol + NAD+ <=> D-Fructose + NADH + H+ (R00868, EC 1.1.1.11, 1.1.1.67)
D-Sorbitol + NAD+ <=> D-Fructose + NADH + H+ (R00875, EC 1.1.1.14, 1.1.1.15)
GDP-mannose + H2O + 2 NAD+ <=> GDP-D-mannuronate + 2 NADH + 2 H+ (R00880, EC 1.1.1.132)
2 L-Cysteine + NAD+ <=> L-Cystine + H+ + NADH (R00892, EC 1.8.1.6)
3-Aminopropanal + NAD+ + H2O <=> beta-Alanine + NADH + H+ (R00904, EC 1.2.1.19, 1.2.1.3)
beta-Alanopine + NAD+ + H2O <=> beta-Alanine + Pyruvate + NADH + H+ (R00906, EC 1.5.1.26)
2-Methyl-3-oxopropanoate + CoA + NAD+ <=> Propanoyl-CoA + CO2 + NADH + H+ (R00922, EC 1.2.1.27)
(S)-Methylmalonate semialdehyde + CoA + NAD+ <=> Propanoyl-CoA + CO2 + NADH + H+ (R00935, EC 1.2.1.27)
Tetrahydrofolate + NAD+ <=> Dihydrofolate + NADH + H+ (R00936, EC 1.5.1.3)
Tetrahydrofolate + 2 NAD+ <=> Folate + 2 NADH + 2 H+ (R00937, EC 1.5.1.3)
5,6-Dihydrouracil + NAD+ <=> Uracil + NADH + H+ (R00977, EC 1.3.1.1)
2-Oxobutanoate + CO2 + NADH + H+ <=> D-erythro-3-Methylmalate + NAD+ (R00994, EC 1.1.1.85)
2-Hydroxybutanoic acid + NAD+ <=> 2-Oxobutanoate + NADH + H+ (R01000, EC 1.1.1.27)
2-Chlorobenzoate + Oxygen + NADH <=> Cl- + Catechol + NAD+ + CO2 (R01033, EC 1.14.12.13)
Glycerol + NAD+ <=> Glycerone + NADH + H+ (R01034, EC 1.1.1.6)
Glycerol + NAD+ <=> D-Glyceraldehyde + NADH + H+ (R01036, EC 1.1.1.21, 1.1.1.72)
D-Glyceraldehyde 3-phosphate + Orthophosphate + NAD+ <=> 3-Phospho-D-glyceroyl phosphate + NADH + H+ (R01061, EC 1.2.1.12, 1.2.1.59)
L-Leucine + H2O + NAD+ <=> 4-Methyl-2-oxopentanoate + Ammonia + NADH + H+ (R01088, EC 1.4.1.9)
D-Galactose + NADH + H+ <=> Galactitol + NAD+ (R01093, EC 1.1.1.21)
D-Galactose + NAD+ <=> D-Galactono-1,4-lactone + NADH + H+ (R01094, EC 1.1.1.48)
IMP + NAD+ + H2O <=> Xanthosine 5'-phosphate + NADH + H+ (R01130, EC 1.1.1.205)
Methane + Oxygen + NADH + H+ <=> Methanol + NAD+ + H2O (R01142, EC 1.14.13.25)
L-Histidinol + 2 NAD+ + H2O <=> L-Histidine + 2 NADH + 2 H+ (R01158, EC 1.1.1.23)
L-Histidinal + H2O + NAD+ <=> L-Histidine + NADH + H+ (R01163, EC 1.1.1.23)
Butanoyl-CoA + NAD+ <=> Crotonoyl-CoA + NADH + H+ (R01171, EC 1.3.1.44)
Butanal + CoA + NAD+ <=> Butanoyl-CoA + NADH + H+ (R01172, EC 1.2.1.10, 1.2.1.57)
myo-Inositol + NAD+ <=> 2,4,6/3,5-Pentahydroxycyclohexanone + NADH + H+ (R01183, EC 1.1.1.18)
N-Acetyl-alpha-D-glucosamine + NAD+ + H2O <=> N-Acetyl-D-glucosaminate + NADH + H+ (R01202, EC 1.1.1.240)
3-Methyl-2-oxobutanoic acid + CoA + NAD+ <=> 2-Methylpropanoyl-CoA + CO2 + NADH + H+ (R01210, EC 1.2.1.25)
(R)-3,3-Dimethylmalate + NAD+ <=> 3-Methyl-2-oxobutanoic acid + CO2 + NADH + H+ (R01211, EC 1.1.1.84)
5,10-Methylenetetrahydrofolate + NAD+ <=> 5,10-Methenyltetrahydrofolate + NADH (R01218, EC 1.5.1.15)
Glycine + Tetrahydrofolate + NAD+ <=> 5,10-Methylenetetrahydrofolate + Ammonia + CO2 + NADH + H+ (R01221, EC 1.4.1.27)
L-Proline + NAD+ <=> 1-Pyrroline-2-carboxylate + NADH + H+ (R01246, EC 1.5.1.1, 1.5.1.49)
L-Proline + NAD+ <=> (S)-1-Pyrroline-5-carboxylate + NADH + H+ (R01248, EC 1.5.1.2)
L-Amino acid + NAD+ + H2O <=> 2-Oxo acid + Ammonia + NADH + H+ (R01258, EC 1.4.1.5)
Hexadecanal + CoA + NAD+ <=> Palmitoyl-CoA + NADH + H+ (R01277, EC 1.2.1.42)
4-Hydroxybenzaldehyde + NAD+ + H2O <=> 4-Hydroxybenzoate + NADH + H+ (R01293, EC 1.2.1.28, 1.2.1.64)
4-Hydroxybenzoate + Oxygen + NADH + H+ <=> 3,4-Dihydroxybenzoate + NAD+ + H2O (R01296, EC 1.14.13.33)
4-Hydroxybenzoate + Oxygen + NADH + H+ <=> Hydroquinone + CO2 + NAD+ + H2O (R01297, EC 1.14.13.64)
4-Hydroxybenzoate + Acetate + NADH + H+ <=> 4-Coumarate + 2 H2O + NAD+ (R01308)
Glycolaldehyde + NAD+ + H2O <=> Glycolate + NADH + H+ (R01333, EC 1.2.1.21)
2-Oxoaldehyde + NAD+ + H2O <=> 2-Oxo acid + NADH + H+ (R01337, EC 1.2.1.23)
(R)-3-Hydroxybutanoate + NAD+ <=> Acetoacetate + NADH + H+ (R01361, EC 1.1.1.30)
Phenyllactate + NAD+ <=> Phenylpyruvate + NADH + H+ (R01370, EC 1.1.1.110, 1.1.1.237)
D-Glycerate + NAD+ <=> Hydroxypyruvate + NADH + H+ (R01388, EC 1.1.1.26, 1.1.1.29)
Acyl-[acyl-carrier protein] + NAD+ <=> trans-2,3-Dehydroacyl-[acyl-carrier protein] + NADH + H+ (R01403, EC 1.3.1.9)
5,6-Dihydrothymine + NAD+ <=> Thymine + NADH + H+ (R01414, EC 1.3.1.1)
Benzaldehyde + NAD+ + H2O <=> Benzoate + NADH + H+ (R01419, EC 1.2.1.28)
Benzoate + Acetate + NADH + H+ <=> trans-Cinnamate + 2 H2O + NAD+ (R01426)
D-Xylose + NAD+ <=> D-Xylonolactone + NADH + H+ (R01429, EC 1.1.1.121, 1.1.1.175)
L-Valine + H2O + NAD+ <=> 3-Methyl-2-oxobutanoic acid + Ammonia + NADH + H+ (R01434, EC 1.4.1.23, 1.4.1.9)
(S)-Lactaldehyde + NAD+ + H2O <=> (S)-Lactate + NADH + H+ (R01446, EC 1.2.1.22)
Cholesterol + NAD+ <=> 7-Dehydrocholesterol + NADH + H+ (R01451, EC 1.3.1.21)
L-Threonine + NAD+ <=> L-2-Amino-3-oxobutanoic acid + NADH + H+ (R01465, EC 1.1.1.103)
Aromatic aldehyde + NAD+ + H2O <=> Aromatic acid + NADH + H+ (R01486, EC 1.2.1.29)
Aromatic primary alcohol + NAD+ <=> Aromatic aldehyde + NADH + H+ (R01487, EC 1.1.1.90)
(2S,3S)-2,3-Dihydro-2,3-dihydroxybenzoate + NAD+ <=> 2,3-Dihydroxybenzoate + NADH + H+ (R01505, EC 1.3.1.28)
3-Phospho-D-glycerate + NAD+ <=> 3-Phosphonooxypyruvate + NADH + H+ (R01513, EC 1.1.1.95)
beta-D-Glucose + NAD+ <=> D-Glucono-1,5-lactone + NADH + H+ (R01520, EC 1.1.1.47)
D-Ribitol 5-phosphate + NAD+ <=> D-Ribulose 5-phosphate + NADH + H+ (R01524, EC 1.1.1.137)
2-Dehydro-3-deoxy-D-gluconate + NAD+ <=> (4S)-4,6-Dihydroxy-2,5-dioxohexanoate + NADH + H+ (R01542, EC 1.1.1.125, 1.1.1.127)
D-Arabinose + NAD+ <=> D-Arabinono-1,4-lactone + NADH + H+ (R01574, EC 1.1.1.116, 1.1.1.117)
3-Oxopropanoate + NAD+ + H2O <=> Malonate + NADH + H+ (R01604, EC 1.2.1.15)
3-Hydroxypropanoate + NAD+ <=> 3-Oxopropanoate + NADH + H+ (R01608, EC 1.1.1.59)
3,4-Dihydroxybenzoate + Oxygen + NADH + H+ <=> Benzene-1,2,4-triol + CO2 + NAD+ + H2O (R01629, EC 1.14.13.64, 1.13.11.-)
(3S,4R)-3,4-Dihydroxycyclohexa-1,5-diene-1,4-dicarboxylate + NAD+ <=> 3,4-Dihydroxybenzoate + CO2 + NADH + H+ (R01633, EC 1.3.1.53)
4-Sulfobenzoate + Oxygen + NADH + H+ <=> 3,4-Dihydroxybenzoate + Sulfite + NAD+ (R01636, EC 1.14.12.8)
4-Hydroxybutanoic acid + NAD+ <=> Succinate semialdehyde + NADH + H+ (R01644, EC 1.1.1.61)
4-Methyl-2-oxopentanoate + CoA + NAD+ <=> 3-Methylbutanoyl-CoA + CO2 + NADH + H+ (R01651, EC 1.2.1.25)
Tauropine + NAD+ + H2O <=> Taurine + Pyruvate + NADH + H+ (R01683, EC 1.5.1.23)
Butanoic acid + NAD+ <=> 2-Butenoate + NADH + H+ (R01689, EC 1.3.1.31)
Dihydrolipoamide + NAD+ <=> Lipoamide + NADH + H+ (R01698, EC 1.8.1.4)
Hexadecanal + NAD+ + H2O <=> Hexadecanoic acid + NADH + H+ (R01704, EC 1.2.1.48)
Pyridoxal + NAD+ <=> 4-Pyridoxolactone + NADH + H+ (R01707, EC 1.1.1.107)
Prephenate + NAD+ <=> 3-(4-Hydroxyphenyl)pyruvate + CO2 + NADH + H+ (R01728, EC 1.3.1.12)
(R)-Lactaldehyde + NAD+ + H2O <=> (R)-Lactate + NADH + H+ (R01735, EC 1.2.1.23)
D-Gluconic acid + NAD+ <=> 5-Dehydro-D-gluconate + NADH + H+ (R01738, EC 1.1.1.69)
D-Glycerate + NAD+ <=> 2-Hydroxy-3-oxopropanoate + NADH + H+ (R01745, EC 1.1.1.60)
D-Glycerate + NAD+ + CO2 <=> 2-Hydroxy-3-oxosuccinate + NADH + H+ (R01749, EC 1.1.1.92)
D-Glyceraldehyde + NAD+ + H2O <=> D-Glycerate + NADH + H+ (R01752, EC 1.2.1.3)
L-Arabinose + NAD+ <=> L-Arabinono-1,4-lactone + NADH + H+ (R01757, EC 1.1.1.376, 1.1.1.46)
L-Arabitol + NAD+ <=> L-Arabinose + NADH + H+ (R01758, EC 1.1.1.21, 1.1.1.-)
Benzyl alcohol + NAD+ <=> Benzaldehyde + NADH + H+ (R01763, EC 1.1.1.90)
Hypoxanthine + NAD+ + H2O <=> Xanthine + NADH + H+ (R01768, EC 1.17.1.4)
L-Homoserine + NAD+ <=> L-Aspartate 4-semialdehyde + NADH + H+ (R01773, EC 1.1.1.3)
(3S)-3-Hydroxyacyl-CoA + NAD+ <=> 3-Oxoacyl-CoA + NADH + H+ (R01778, EC 1.1.1.211, 1.1.1.35)
Ethylene glycol + NAD+ <=> Glycolaldehyde + NADH + H+ (R01781, EC 1.1.1.77, 1.1.1.-)
Dihydrobiopterin + NADH + H+ <=> Tetrahydrobiopterin + NAD+ (R01793, EC 1.5.1.34)
D-Erythrose 4-phosphate + NAD+ + H2O <=> 4-Phospho-D-erythronate + NADH + H+ (R01825, EC 1.2.1.72)
Testosterone + NAD+ <=> Androstenedione + NADH + H+ (R01836, EC 1.1.1.239, 1.1.1.51)
Dehydroepiandrosterone + NAD+ <=> Androstenedione + NADH + H+ (R01837, EC 1.1.1.145, 5.3.3.1)
(S)-Dihydroorotate + NAD+ <=> Orotate + H+ + NADH (R01869, EC 1.3.1.14)
Quinate + NAD+ <=> 3-Dehydroquinate + NADH + H+ (R01872, EC 1.1.1.24, 1.1.1.282)
Ribitol + NAD+ <=> D-Ribulose + NADH + H+ (R01895, EC 1.1.1.56)
Xylitol + NAD+ <=> D-Xylulose + NADH + H+ (R01896, EC 1.1.1.14, 1.1.1.9)
L-Arabitol + NAD+ <=> L-Xylulose + NADH + H+ (R01903, EC 1.1.1.12)
(S)-Carnitine + NAD+ <=> 3-Dehydrocarnitine + NADH + H+ (R01921, EC 1.1.1.254)
2-Oxoadipate + NADH + H+ <=> 2-Hydroxyadipate + NAD+ (R01932, EC 1.1.1.172)
2-Oxoadipate + CoA + NAD+ <=> Glutaryl-CoA + CO2 + NADH + H+ (R01933, EC 1.2.1.-)
Homoisocitrate + NAD+ <=> 2-Oxoadipate + CO2 + NADH + H+ (R01934, EC 1.1.1.286, 1.1.1.87)
2-Oxoadipate + Ammonia + NAD+ <=> 2-Aminomuconate + NADH + H+ + H2O (R01937, EC 1.5.1.-)
(S)-3-Hydroxybutanoyl-CoA + NAD+ <=> Acetoacetyl-CoA + NADH + H+ (R01975, EC 1.1.1.35)
D-Galacturonate + NAD+ + H2O <=> D-Galactarate + NADH + H+ (R01981)
Long-chain alcohol + H2O + 2 NAD+ <=> Long-chain carboxylate + 2 NADH + 2 H+ (R01998, EC 1.1.1.192)
2 Reduced rubredoxin + NAD+ + H+ <=> 2 Oxidized rubredoxin + NADH (R02000, EC 1.18.1.1, 1.18.1.3)
6-Phospho-D-gluconate + NAD+ <=> 6-Phospho-2-dehydro-D-gluconate + NADH + H+ (R02032, EC 1.1.1.43)
Long-chain aldehyde + NAD+ + H2O <=> Long-chain carboxylate + NADH + H+ (R02039, EC 1.2.1.48)
3-Hydroxy-2-methylpropanoate + NAD+ <=> 2-Methyl-3-oxopropanoate + NADH + H+ (R02047, EC 1.1.1.31)
(R)-Mevalonate + CoA + 2 NAD+ <=> (S)-3-Hydroxy-3-methylglutaryl-CoA + 2 NADH + 2 H+ (R02081, EC 1.1.1.88)
Xanthine + NAD+ + H2O <=> Urate + NADH + H+ (R02103, EC 1.17.1.4)
Retinal + NAD+ + H2O <=> Retinoate + NADH + H+ (R02123, EC 1.2.1.36)
Retinol + NAD+ <=> Retinal + NADH + H+ (R02124, EC 1.1.1.1, 1.1.1.105)
Ubiquinol + NAD+ <=> Ubiquinone + NADH + H+ (R02163, EC 1.6.5.9)
L-Isoleucine + NAD+ + H2O <=> (S)-3-Methyl-2-oxopentanoic acid + Ammonia + NADH + H+ (R02196, EC 1.4.1.9)
L-Pipecolate + NAD+ <=> Delta1-Piperideine-2-carboxylate + NADH + H+ (R02201, EC 1.5.1.1)
20alpha-Hydroxy-4-pregnen-3-one + NAD+ <=> Progesterone + NADH + H+ (R02207, EC 1.1.1.149)
Pregnenolone + NAD+ <=> Progesterone + NADH + H+ (R02216, EC 1.1.1.145, 5.3.3.1)
Cyclohexanone + NADH + H+ <=> Cyclohexanol + NAD+ (R02229, EC 1.1.1.163, 1.1.1.245)
Dihydrofolate + NAD+ <=> Folate + NADH + H+ (R02235, EC 1.5.1.3)
(R)-Mevalonate + NAD+ <=> Mevaldate + NADH + H+ (R02246, EC 1.1.1.1)
Phenylpropanoate + NAD+ <=> trans-Cinnamate + NADH + H+ (R02252, EC 1.3.1.31)
Propane-1,2-diol + NAD+ <=> (S)-Lactaldehyde + NADH + H+ (R02257, EC 1.1.1.77)
(S)-Propane-1,2-diol + NAD+ <=> (S)-Lactaldehyde + NADH + H+ (R02258, EC 1.1.1.77)
N6-(L-1,3-Dicarboxypropyl)-L-lysine + NAD+ + H2O <=> L-Glutamate + L-2-Aminoadipate 6-semialdehyde + NADH + H+ (R02313, EC 1.5.1.9)
Acetoin + NAD+ <=> Diacetyl + NADH + H+ (R02343)
(S,S)-Butane-2,3-diol + NAD+ <=> Acetoin + NADH + H+ (R02344)
Estradiol-17alpha + NAD+ <=> Estrone + NADH + H+ (R02347, EC 1.1.1.148)
Estradiol-17beta + NAD+ <=> Estrone + NADH + H+ (R02352, EC 1.1.1.51, 1.1.1.62)
Estrone + H+ + Oxygen + NADH <=> 2-Hydroxyestrone + NAD+ + H2O (R02354, EC 1.14.14.1)
Propane-1-ol + NAD+ <=> Propanal + NADH + H+ (R02377, EC 1.1.1.202)
Tyramine + Oxygen + NADH + H+ <=> Dopamine + NAD+ + H2O (R02383, EC 1.14.18.1, 1.14.13.-)
Bilirubin + NAD+ <=> Biliverdin + NADH + H+ (R02391, EC 1.3.1.24)
Carnitine + NAD+ <=> 3-Dehydrocarnitine + NADH + H+ (R02395, EC 1.1.1.108)
5-Oxopentanoate + NAD+ + H2O <=> Glutarate + NADH + H+ (R02401, EC 1.2.1.20)
L-Cysteate + NADH + H+ <=> 3-Sulfino-L-alanine + H2O + NAD+ (R02434)
L-Arabitol + NAD+ <=> L-Ribulose + NADH + H+ (R02441, EC 1.1.1.13)
alpha-Oxo-benzeneacetic acid + CoA + NAD+ <=> Benzoyl-CoA + CO2 + NADH + H+ (R02450, EC 1.2.1.58)
D-Mannonate + NAD+ <=> D-Fructuronate + NADH + H+ (R02454, EC 1.1.1.57)
D-Mannonate + NAD+ <=> D-Mannuronate + NADH + H+ (R02455, EC 1.1.1.131)
1-Hexadecanol + NAD+ <=> Hexadecanal + NADH + H+ (R02462, EC 1.1.1.164, 1.1.1.192)
(R)-Pantoate + NAD+ <=> (R)-4-Dehydropantoate + NADH + H+ (R02471, EC 1.1.1.106)
Androsterone + NAD+ <=> 5alpha-Androstane-3,17-dione + NADH + H+ (R02476, EC 1.1.1.209, 1.1.1.213)
2 Nitric oxide + NADH + H+ <=> Nitrous oxide + NAD+ + H2O (R02492, EC 1.7.1.14)
Testosterone + H+ + NADH <=> Androstenediol + NAD+ (R02499, EC 1.1.1.145, 5.3.3.1)
4-Hydroxyphenylacetate + Oxygen + NADH + H+ <=> Homogentisate + NAD+ + H2O (R02514, EC 1.14.13.18)
3-Hydroxyphenylacetate + Oxygen + NADH + H+ <=> Homogentisate + NAD+ + H2O (R02515, EC 1.14.13.63)
(R)-Lactaldehyde + NAD+ <=> Methylglyoxal + NADH + H+ (R02527, EC 1.1.1.78, 1.1.1.79)
Lactaldehyde + NAD+ <=> Methylglyoxal + NADH + H+ (R02531, EC 1.1.1.21)
Phenylacetaldehyde + NAD+ + H2O <=> Phenylacetic acid + NADH + H+ (R02536, EC 1.2.1.39, 1.2.1.5)
meso-Tartaric acid + NAD+ <=> Dihydroxyfumarate + NADH + H+ (R02544, EC 1.3.1.7)
meso-Tartaric acid + NAD+ <=> 2-Hydroxy-3-oxosuccinate + NADH + H+ (R02545, EC 1.1.1.93)
4-Aminobutyraldehyde + NAD+ + H2O <=> 4-Aminobutanoate + NADH + H+ (R02549, EC 1.2.1.19, 1.2.1.3)
Cyclopentanol + NAD+ <=> Cyclopentanone + NADH + H+ (R02553, EC 1.1.1.163)
D-Altronate + NAD+ <=> D-Tagaturonate + NADH + H+ (R02555, EC 1.1.1.58)
4-Aminobenzoate + Oxygen + NADH + H+ <=> 4-Hydroxyaniline + CO2 + NAD+ + H2O (R02561, EC 1.14.13.27)
Betaine aldehyde + NAD+ + H2O <=> Betaine + NADH + 2 H+ (R02565, EC 1.2.1.8)
Prostaglandin E2 + NAD+ <=> (5Z,13E)-11alpha-Hydroxy-9,15-dioxoprost-5,13-dienoate + NADH + H+ (R02580, EC 1.1.1.141)
3-Hydroxybenzoate + Oxygen + NADH + H+ <=> 2,5-Dihydroxybenzoate + NAD+ + H2O (R02589, EC 1.14.13.24)
Phenylethyl alcohol + NAD+ <=> Phenylacetaldehyde + NADH + H+ (R02611, EC 1.1.1.90)
3-Sulfino-L-alanine + NAD+ + H2O <=> 3-Sulfinylpyruvate + Ammonia + NADH + H+ (R02618, EC 1.4.1.-)
3-Dehydro-L-gulonate + NAD+ <=> (4R,5S)-4,5,6-Trihydroxy-2,3-dioxohexanoate + NADH + H+ (R02637, EC 1.1.1.130)
L-Gulonate + NAD+ <=> 3-Dehydro-L-gulonate + NADH + H+ (R02640, EC 1.1.1.45)
N-Acyl-D-mannosamine + NAD+ <=> N-Acyl-D-mannosaminolactone + NADH + H+ (R02651, EC 1.1.1.233)
Gentisate aldehyde + NAD+ + H2O <=> 2,5-Dihydroxybenzoate + NADH + H+ (R02655, EC 1.2.1.29)
Indole-3-acetaldehyde + NAD+ + H2O <=> Indole-3-acetate + NADH + H+ (R02678, EC 1.2.1.3)
Indole-3-ethanol + NAD+ <=> Indole-3-acetaldehyde + NADH + H+ (R02679, EC 1.1.1.190)
Prostaglandin F2alpha + NAD+ <=> 15-Keto-prostaglandin F2alpha + NADH + H+ (R02683, EC 1.1.1.141, 1.1.1.196)
4-Hydroxyphenylacetaldehyde + NAD+ + H2O <=> 4-Hydroxyphenylacetate + NADH + H+ (R02695, EC 1.2.1.29, 1.2.1.39)
4-Hydroxyphenylacetate + Oxygen + NADH + H+ <=> 3,4-Dihydroxyphenylacetate + NAD+ + H2O (R02698, EC 1.14.14.9)
D-Mannitol 1-phosphate + NAD+ <=> beta-D-Fructose 6-phosphate + NADH + H+ (R02703, EC 1.1.1.17)
2-Hydroxymuconate semialdehyde + NAD+ + H2O <=> 2-Hydroxymuconate + NADH + H+ (R02762, EC 1.2.1.85)
(3R)-3-Hydroxyacyl-[acyl-carrier protein] + NAD+ <=> 3-Oxoacyl-[acyl-carrier protein] + NADH + H+ (R02766, EC 1.1.1.212)
Cholic acid + NAD+ <=> 7-Oxodeoxycholate + NADH + H+ (R02792, EC 1.1.1.159)
Alditol + NAD+ <=> Aldose + NADH + H+ (R02819, EC 1.1.1.21)
Alkene + Oxygen + NADH + H+ <=> Epoxide + NAD+ + H2O (R02823, EC 1.14.13.25)
Orcinol + Oxygen + NADH + H+ <=> 2,3,5-Trihydroxytoluene + NAD+ + H2O (R02830, EC 1.14.13.6)
Cortisol + NAD+ <=> Cortisone + NADH + H+ (R02834, EC 1.1.1.-)
Cortisol + H+ + NADH <=> 11beta,17alpha,21-Trihydroxypregnenolone + NAD+ (R02840, EC 1.1.1.145, 5.3.3.1)
D-Aldose + NAD+ <=> D-Aldonolactone + NADH + H+ (R02847, EC 1.1.1.121)
(R)-Acetoin + NAD+ <=> Diacetyl + NADH + H+ (R02855, EC 1.1.1.303)
1-Octanol + NAD+ <=> Octanal + NADH + H+ (R02878, EC 1.1.1.1, 1.1.1.73)
D-Iditol + NAD+ <=> D-Sorbose + NADH + H+ (R02896, EC 1.1.1.15)
Galactitol + NAD+ <=> D-Tagatose + NADH + H+ (R02928, EC 1.1.1.16)
(S)-Ureidoglycolate + NAD+ <=> Oxalureate + NADH + H+ (R02935, EC 1.1.1.154, 1.1.1.350)
2-Propynal + NAD+ + H2O <=> Propynoate + NADH + H+ (R02940, EC 1.2.1.3)
Salicylaldehyde + NAD+ + H2O <=> Salicylate + NADH + H+ (R02941, EC 1.2.1.65, 1.2.1.-)
(+)-Borneol + NAD+ <=> (+)-Camphor + NADH + H+ (R02944, EC 1.1.1.198)
(-)-Borneol + NAD+ <=> (-)-Camphor + NADH + H+ (R02945, EC 1.1.1.227)
(R,R)-Butane-2,3-diol + NAD+ <=> (R)-Acetoin + NADH + H+ (R02946, EC 1.1.1.4)
D-Glucuronolactone + NAD+ + 2 H2O <=> D-Glucarate + NADH + H+ (R02957, EC 1.2.1.3)
Menaquinone + H+ + NADH <=> Menaquinol + NAD+ (R02964, EC 1.6.5.2)
Naphthalene + Oxygen + NADH + H+ <=> cis-1,2-Dihydronaphthalene-1,2-diol + NAD+ (R02968, EC 1.14.12.12)
Hydroxymalonate + NAD+ <=> Oxomalonate + NADH + H+ (R02969, EC 1.1.1.167)
3-Oxoadipate + NAD+ <=> 2-Maleylacetate + NADH + H+ (R02988, EC 1.3.1.32)
6-endo-Hydroxycineole + NAD+ <=> 6-Oxocineole + NADH + H+ (R02994, EC 1.1.1.241)
L-Histidinol + NAD+ <=> L-Histidinal + NADH + H+ (R03012, EC 1.1.1.23)
(R)-2-Hydroxystearate + NAD+ <=> 2-Oxooctadecanoic acid + NADH + H+ (R03021, EC 1.1.1.98)
(S)-2-Hydroxystearate + NAD+ <=> 2-Oxooctadecanoic acid + NADH + H+ (R03022, EC 1.1.1.99)
4-Nitrophenol + Oxygen + NADH + H+ <=> 4-Nitrocatechol + NAD+ + H2O (R03023, EC 1.14.13.29)
Pregnan-21-ol + NAD+ <=> Pregnan-21-al + NADH + H+ (R03043, EC 1.1.1.150)
11-cis-Retinol + NAD+ <=> 11-cis-Retinal + NADH + H+ (R03048, EC 1.1.1.315, 1.1.1.-)
(R)-Propane-1,2-diol + NAD+ <=> (R)-Lactaldehyde + NADH + H+ (R03080, EC 1.1.1.77)
(R)-Lactaldehyde + Glutathione + NAD+ <=> (R)-S-Lactoylglutathione + NADH + H+ (R03082)
Estradiol-17beta + H+ + Oxygen + NADH <=> 2-Hydroxyestradiol + NAD+ + H2O (R03088, EC 1.14.14.1)
L-2-Aminoadipate 6-semialdehyde + NAD+ + H2O <=> L-2-Aminoadipate + NADH + H+ (R03102, EC 1.2.1.31)
3-Mercaptolactate + NAD+ <=> Mercaptopyruvate + NADH + H+ (R03104, EC 1.1.1.27)
Propane-1,3-diol + NAD+ <=> 3-Hydroxypropanal + NADH + H+ (R03119, EC 1.1.1.202)
(S)-3-Methyl-2-oxopentanoic acid + CoA + NAD+ <=> (S)-2-Methylbutanoyl-CoA + CO2 + NADH + H+ (R03171, EC 1.2.1.25)
3beta-Hydroxy-Delta5-steroid + NAD+ <=> 3-Oxo-Delta5-steroid + NADH + H+ (R03176, EC 1.1.1.145)
4-Guanidinobutanal + NAD+ + H2O <=> 4-Guanidinobutanoate + NADH + H+ (R03177, EC 1.2.1.54)
UDP-N-acetylmuramate + NAD+ <=> UDP-N-acetyl-3-(1-carboxyvinyl)-D-glucosamine + NADH + H+ (R03191, EC 1.3.1.98)
(R)-4-Dehydropantoate + NAD+ + H2O <=> (R)-3,3-Dimethylmalate + NADH + H+ (R03198, EC 1.2.1.33)
16alpha-Hydroxysteroid + NAD+ <=> 16-Oxosteroid + NADH + H+ (R03226, EC 1.1.1.147)
7,8-Dihydro-7,8-dihydroxykynurenate + NAD+ <=> 7,8-Dihydroxykynurenate + NADH + H+ (R03251, EC 1.3.1.18)
(-)-trans-Isopiperitenol + NAD+ <=> (-)-Isopiperitenone + NADH + H+ (R03261, EC 1.1.1.223)
2-Hydroxycyclohexan-1-one + NAD+ <=> Cyclohexane-1,2-dione + NADH + H+ (R03278, EC 1.1.1.174)
trans-1,2-Cyclohexanediol + NAD+ <=> 2-Hydroxycyclohexan-1-one + NADH + H+ (R03279, EC 1.1.1.174)
4-Trimethylammoniobutanal + NAD+ + H2O <=> 4-Trimethylammoniobutanoate + NADH + H+ (R03283, EC 1.2.1.3, 1.2.1.47)
Hydroxyproline + NAD+ <=> L-1-Pyrroline-3-hydroxy-5-carboxylate + NADH + H+ (R03291, EC 1.5.1.2)
3-Hydroxyphenylacetate + Oxygen + NADH + H+ <=> 3,4-Dihydroxyphenylacetate + NAD+ + H2O (R03299, EC 1.14.14.9)
3,4-Dihydroxyphenylacetaldehyde + NAD+ + H2O <=> 3,4-Dihydroxyphenylacetate + NADH + H+ (R03300, EC 1.2.1.29, 1.2.1.39)
4-Chlorophenylacetate + Oxygen + NADH + H+ <=> 3,4-Dihydroxyphenylacetate + Hydrochloric acid + NAD+ (R03306, EC 1.14.12.9)
UDP-N-acetyl-D-mannosamine + 2 NAD+ + H2O <=> UDP-N-acetyl-D-mannosaminouronate + 2 NADH + 2 H+ (R03317, EC 1.1.1.336)
17alpha-Hydroxypregnenolone + NAD+ <=> 17alpha-Hydroxyprogesterone + NADH + H+ (R03327, EC 1.1.1.145, 5.3.3.1)
(R)-3-(4-Hydroxyphenyl)lactate + NAD+ <=> 3-(4-Hydroxyphenyl)pyruvate + NADH + H+ (R03337, EC 1.1.1.110, 1.1.1.237)
(3S,5S)-3,5-Diaminohexanoate + H2O + NAD+ <=> (S)-5-Amino-3-oxohexanoic acid + Ammonia + NADH + H+ (R03349, EC 1.4.1.11)
3-(2-Hydroxyphenyl)propanoate + Oxygen + NADH + H+ <=> 3-(2,3-Dihydroxyphenyl)propanoate + NAD+ + H2O (R03369, EC 1.14.13.4)
(R)-3-(3,4-Dihydroxyphenyl)lactate + NAD+ <=> 3-(3,4-Dihydroxyphenyl)pyruvate + NADH + H+ (R03373, EC 1.1.1.237)
(S)-Methylmalonate semialdehyde + CoA + NAD+ <=> (R)-Methylmalonyl-CoA + NADH + H+ (R03381, EC 1.2.1.-)
3-Hydroxy-2-methylpyridine-5-carboxylate + Oxygen + NADH + H+ <=> 2-(Acetamidomethylene)succinate + NAD+ (R03385, EC 1.14.13.242)
CDP-4-dehydro-3,6-dideoxy-D-glucose + NAD+ + H2O <=> CDP-4-dehydro-6-deoxy-D-glucose + NADH + H+ (R03391, EC 1.17.1.1)
GDP-6-deoxy-D-talose + NAD+ <=> GDP-4-dehydro-6-deoxy-D-mannose + NADH + H+ (R03396, EC 1.1.1.135, 1.1.1.187)
GDP-6-deoxy-D-mannose + NAD+ <=> GDP-4-dehydro-6-deoxy-D-mannose + NADH + H+ (R03397, EC 1.1.1.187, 1.1.1.281)
